MNXR117500: RXN-12362.c

Reaction: acetyl-CoA (MNXM1104266) + butan-1-ol (MNXM3230) = butyl acetate (MNXM16412) + CoA (MNXM727276)
Mass and charge balanced.
Compounds:
- acetyl-CoA (MNXM1104266; chebi:57288), C23H34N7O17P3S, charge -4, SMILES CC(=O)SCCNC(=O)CCNC(=O)[C@H](O)C(C)(C)COP(=O)([O-])OP(=O)([O-])OC[C@H]1O[C@@H](N2C=NC3=C2N=CN=C3N)[C@H](O)[C@@H]1OP(=O)([O-])[O-]
- butan-1-ol (MNXM3230; chebi:28885), C4H10O, charge 0, SMILES CCCCO
- butyl acetate (MNXM16412; chebi:31328), C6H12O2, charge 0, SMILES CCCCOC(C)=O
- CoA (MNXM727276; chebi:57287), C21H32N7O16P3S, charge -4, SMILES CC(C)(COP(=O)([O-])OP(=O)([O-])OC[C@H]1O[C@@H](N2C=NC3=C2N=CN=C3N)[C@H](O)[C@@H]1OP(=O)([O-])[O-])[C@@H](O)C(=O)NCCC(=O)NCCS
EC numbers: 2.3.1.84 (alcohol O-acetyltransferase)

The same reaction in each source database:
- MetaCyc RXN-12362: acetyl-CoA + butan-1-ol => butyl acetate + coenzyme A
- Rhea 64632: butan-1-ol + acetyl-CoA = butyl acetate + CoA
- ModelSEED rxn22822 (RXN-12362.c): Acetyl-CoA + n-Butanol = CoA + Butyl acetate
